CMP-2-aminoethylphosphonate:1,2-diacylglycerol (2-aminoethylphosphonyl)transferase
KEGG reaction R04920

Equation
CMP-2-aminoethylphosphonate + 1,2-Diacyl-sn-glycerol <=> CMP + Diacylglyceryl-2-aminoethylphosphonate

Compounds
  CMP (C00055, C9H14N3O8P)
  1,2-Diacyl-sn-glycerol (C00641, C5H6O5R2)
  CMP-2-aminoethylphosphonate (C05673, C11H20N4O10P2)
  Diacylglyceryl-2-aminoethylphosphonate (C05675, C7H12NO7PR2)

Substrate-product pairs
  CMP / CMP-2-aminoethylphosphonate (RC00002)
  1,2-Diacyl-sn-glycerol / Diacylglyceryl-2-aminoethylphosphonate (RC00017)
  CMP-2-aminoethylphosphonate / Diacylglyceryl-2-aminoethylphosphonate (RC02894)

Pathways
  Phosphonate and phosphinate metabolism (map00440)
  Metabolic pathways (map01100)

Enzymes
  ethanolaminephosphotransferase (EC 2.7.8.1)

Orthologs
  ethanolaminephosphotransferase (EPT1, K00993): human SELENOI; budding yeast EPT1; Arabidopsis AAPT1, AAPT2
  choline/ethanolamine phosphotransferase (CEPT1, K13644): human CEPT1
